ABCG5
Organism: Homo sapiens
Identifier: Q9H222
Protein name: ATP-binding cassette sub-family G member 5

Regulation collected from pathway and interaction resources:
Signalling regulators without a cited paper, each activates ABCG5: NR5A2 [Wang]
NR1H3 (Oxysterols receptor LXR-alpha) induces transcription of ABCG5 [ExTRI, GOA, TFactS, DoRothEA confidence D; PMID 11901146, 19258656, 24603323]
HNF4A (Hepatocyte nuclear factor 4-alpha) represses transcription of ABCG5 [PAZAR, SIGNOR, TRRUST, DoRothEA confidence A; PMID 21123766]
NR5A2 (Nuclear receptor subfamily 5 group A member 2) induces transcription of ABCG5 [ExTRI, NTNU.Curated, TRRUST, DoRothEA confidence D; PMID 15121760]
SREBF2 (Sterol regulatory element-binding protein 2) represses transcription of ABCG5 [SIGNOR, TRRUST, DoRothEA confidence D; PMID 21123766]
Binding partners, no direction known: ABCG8 [DIP, HINT, HPRD, IntAct, SPIKE; PMID 27144356, 16870176, 34404721, 35988751, 12208867]; NCK1 [DOMINO, SPIKE; PMID 17474147]; PIK3R1 [DOMINO, SPIKE; PMID 17474147]

Intercellular roles and location: cell surface, extracellular, intracellular, plasma membrane, transmembrane, transporter